Left side:
- uridine (inside): CHEBI:16704; formula C9H12N2O6, charge 0; SMILES O=c1ccn([C@@H]2O[C@H](CO)[C@@H](O)[C@H]2O)c(=O)[nH]1
- H(+) [hydron] (inside): CHEBI:15378; formula H, charge 1; SMILES [H+]
Right side:
- uridine (outside): CHEBI:16704; formula C9H12N2O6, charge 0; SMILES O=c1ccn([C@@H]2O[C@H](CO)[C@@H](O)[C@H]2O)c(=O)[nH]1
- H(+) [hydron] (outside): CHEBI:15378; formula H, charge 1; SMILES [H+]
Reaction SMILES (left to right): O=C1C=CN([C@@H]2O[C@H](CO)[C@@H](O)[C@H]2O)C(=O)N1.[H+]>>O=C1C=CN([C@@H]2O[C@H](CO)[C@@H](O)[C@H]2O)C(=O)N1.[H+]
Status: approved, transport across a membrane, chemically balanced.

Enzymes curated in Swiss-Prot (5 proteins, 3 organisms):
- Escherichia coli (strain K12): nupC, Nucleoside permease NupC (P0AFF2; experimental; PMID:14668133, PMID:374403); nupG, Nucleoside permease NupG (P0AFF4; experimental; PMID:15513740, PMID:374403)
- Leishmania donovani: NT1.2, Nucleoside transporter 1.2 (O76269; experimental; PMID:12835315, PMID:9707568); NT1.1, Nucleoside transporter 1.1 (O76343; experimental; PMID:12835315, PMID:9707568)
- Escherichia coli O6:H1 (strain CFT073 / ATCC 700928 / UPEC): nupC, Nucleoside permease NupC (P0AFF3; by similarity)

Literature: PMID:14668133, PMID:15513740

These participants make up RHEA:29951: uridine(in) + H(+)(in) = uridine(out) + H(+)(out)
Cross-references: EcoCyc TRANS-RXN-108I; MetaCyc TRANS-RXN-108I
